Caption: The upper left panel summarizes the effects of different transition metals on PI activation under varying pH conditions, highlighting the combined influence of metal identity and solution pH on reaction behavior. The lower left panel compares the major transformation products formed in PI systems mediated by different metals, illustrating distinct product distributions and reaction pathways. The upper right panel presents a schematic comparison of the effective charge densities of different metal ions, emphasizing charge density as a key factor governing PI activation mechanisms. The lower right panel illustrates the outer-shell electronic configuration of Os(III), highlighting its electronic features associated with strong oxygen atom abstraction capability. The central panel integrates these observations and depicts the mechanistic divergence of PI activation pathways mediated by different metals, in which metals with higher charge density (Os(III)) favor single-electron transfer (SET) processes, whereas metals with lower charge density, exemplified by Fe(II) and Ru(III), promote oxygen atom transfer (OAT) pathways through metal–oxygen interactions
Paper: Hydrated metal charge density as a universal descriptor explaining mechanistic variations in periodate activation toward pollutant degradation. Yajie Qian, et al. Nat Commun. 2026;17(NA). PMC13009154, F5
Pathway figure: Charge-density-controlled divergence of single-electron transfer and oxygen atom transfer pathways in periodate activation by transition metals
